Sphingolipids
Mus musculus, Comparative Toxicogenomics Database, MeSH D013107

Effects on cell and tissue processes:
- [hexabromocyclododecane affects lipid metabolic process] which affects the abundance of Sphingolipids, in Brain (PMID 39037918)
- [Paraquat results in increased sphingolipid biosynthetic process] which results in increased abundance of Sphingolipids, in Mesencephalon (PMID 36108500)
- [naphthalene affects sphingolipid metabolic process] which affects the abundance of Sphingolipids metabolite, in Lung (PMID 34498071)
- [Quartz affects sphingolipid metabolic process] which affects the abundance of Sphingolipids metabolite, in Lung (PMID 36477571)
